MNXR143944: N-methylanthranilate glucosyltransferase

Reaction: UDP + N-methylanthraniloyl-beta-D-glucopyranose = UDP-alpha-D-glucose + N-methylanthranilate
Mass and charge balanced.
Compounds:
- UDP (MNXM1102128; chebi:58223), C9H11N2O12P2, charge -3, SMILES O=C1C=CN([C@@H]2O[C@H](COP(=O)([O-])OP(=O)([O-])[O-])[C@@H](O)[C@H]2O)C(=O)N1
- N-methylanthraniloyl-beta-D-glucopyranose (MNXM148373; metacycM:CPD-16600), C14H19NO7, charge 0, SMILES CNC1=CC=CC=C1C(=O)O[C@@H]1O[C@H](CO)[C@@H](O)[C@H](O)[C@H]1O
- UDP-alpha-D-glucose (MNXM1364019; chebi:58885), C15H22N2O17P2, charge -2, SMILES O=C1C=CN([C@@H]2O[C@H](COP(=O)([O-])OP(=O)([O-])O[C@H]3O[C@H](CO)[C@@H](O)[C@H](O)[C@H]3O)[C@@H](O)[C@H]2O)C(=O)N1
- N-methylanthranilate (MNXM3318; chebi:36557), C8H8NO2, charge -1, SMILES CNC1=CC=CC=C1C(=O)[O-]
EC numbers: 2.4.1

The same reaction in each source database:
- MetaCyc RXN-15371 (N-methylanthranilate glucosyltransferase): UDP-alpha-D-glucose + N-methylanthranilate => N-methylanthraniloyl-beta-D-glucopyranose + UDP
- ModelSEED rxn41992 (N-methylanthranilate glucosyltransferase): UDP-glucose + H+ + N-Methylanthranilate = UDP + N-methylanthraniloyl-beta-D-glucopyranose
